BI-847325
Type: synthetic organic

Targets:
- aurora kinase A [AURKA] (inhibitor, inhibition; pIC50 7.6; human; PMID 27496137)
- aurora kinase C [AURKC] (inhibitor, inhibition; pIC50 7.8; human; PMID 27496137)
- large tumor suppressor kinase 1 [LATS1] (inhibitor, inhibition; pKd 6.2; human; PMID 29191878)
- mitogen-activated protein kinase kinase 1 [MAP2K1] (inhibitor, inhibition; pIC50 7.6; human; PMID 27496137)
- mitogen-activated protein kinase kinase 2 [MAP2K2] (inhibitor, inhibition; pIC50 8.4; human; PMID 27496137)